MNXR177431: RXN-9165.c

Reaction: unknown isoflavone = dalcochinin-8'-O-beta-glucoside
Not balanced or not checked.

The same reaction in each source database:
- ModelSEED rxn25409 (RXN-9165.c): unknown isoflavone = dalcochinin glucoside
